TIMELESS (timeless homolog (Drosophila))
Signalling relations curated in SPIKE. Organism: Homo sapiens.

Member of: RECQ4-MCM (complex); TIMELESS-TIPIN (complex)
Upstream: TIPIN activates (+) TIMELESS by physical interaction [Kondratov 2007, PMID 17644383]
Downstream: TIMELESS activates (+) the regulation of CHEK1 by ATR by physical interaction, acting on ATR [Kondratov 2007, PMID 17644383]
Downstream: TIMELESS activates (+) TIPIN by physical interaction [Kondratov 2007, PMID 17644383]
Downstream: TIMELESS activates (+) the regulation of CHEK2 by ATM, acting on ATM [Yang 2009, PMID 19996108]
Interacts with: CRY2 (IP) [PMID 15798197]; CLSPN (IP) [PMID 18451105]; CHEK1 (IP) [PMID 15798197]; PCNA (IP) [PMID 18451105]; MCM (IP) [PMID 17644383]; RHOA [PMID 12006984]